Pathway: (R)-pantothenate biosynthesis
Organism: Mycobacterium tuberculosis (strain ATCC 25177 / H37Ra)

Class: Cofactor biosynthesis

Sub-pathway: beta-alanine from L-aspartate
Step 1 of 1: Aspartate 1-decarboxylase, gene panD (MRA_3640), UniProt A5U8S6, EC 4.1.1.11
  L-aspartate + H(+) = beta-alanine + CO2 [RHEA:19497]
  Cofactors: pyruvate
  Regulation: Partially inhibited by POA but not by PZA or nicotinamide, probably also inhibited by calcium pantothenate.
  Location: Cytoplasm
  Function: Catalyzes the pyruvoyl-dependent decarboxylation of aspartate to produce beta-alanine.
  Function: Overexpression of wild-type or mutant proteins confers resistance to pyrazinoic acid (POA), the active form of the anti-tuberculosis prodrug pyrazinamide (PZA), when grown on agar plates.
  Evidence for the pathway: by sequence model

Sub-pathway: (R)-pantothenate from (R)-pantoate and beta-alanine
Step 1 of 1: Pantothenate synthetase, gene panC (MRA_3641), UniProt A5U8S7, EC 6.3.2.1
  (R)-pantoate + beta-alanine + ATP = (R)-pantothenate + AMP + diphosphate + H(+) [RHEA:10912]
  Location: Cytoplasm
  Evidence for the pathway: by sequence model
